Melanocyte migration enabled by kita Drer
GO-CAM causal activity model. Organism: Danio rerio.

Activities:
1. activity of kita [mutant phenotype: PMID 19133826]
   is causally upstream of melanocyte migration [mutant phenotype: PMID 19133826]

Gene products: kita